Reaction: NAD+ + trans-4-Methylcyclohexanol <-> NADH + H+ + 4-Methylcyclohexanone (SABIO-RK)

Drosophila lebanonensis: alcohol dehydrogenase (EC 1.1.1.1).
  - trans-4-Methylcyclohexanol + NAD+ => 4-Methylcyclohexanone + NADH + H+; recombinant; pH 9.5, 23.5 °C; concentration(trans-4-Methylcyclohexanol) 5e-05 to 0.1 M, kcat/Km(trans-4-Methylcyclohexanol) 6500 M^-1 s^-1, kcat 7.1 s^-1, concentration(NAD+) 0.0005 M, Km(trans-4-Methylcyclohexanol) 0.0011 M